YLR001C (SGD:S000003991)
GO-CAM causal activity model. Organism: Saccharomyces cerevisiae S288C.

Annotated activities:
- YLR001C has no recorded molecular function [GO_REF:0000015]
- YLR001C has no recorded biological process [GO_REF:0000015]
Other statements:
- YLR001C (located in fungal-type vacuole membrane) [PMID 14562095]
- YLR001C (located in fungal-type vacuole) [PMID 26928762]
- YLR001C (located in mitochondrion) [PMID 16823961]